hsa-miR-548ar-3p
Homo sapiens, miRTarBase

Content: experimentally tested microRNA to target interactions; genes are those of the organism named

Weak evidence from HITS-CLIP, PMID 19536157 (6):
- CKS2 (CDC28 protein kinase regulatory subunit 2)
- KCNS2 (potassium voltage-gated channel modifier subfamily S member 2)
- MLLT1 (MLLT1 super elongation complex subunit)
- PECR (peroxisomal trans-2-enoyl-CoA reductase)
- SKA2 (spindle and kinetochore associated complex subunit 2)
- SUCO (SUN domain containing ossification factor)

Weak evidence from HITS-CLIP, PMID 21572407 (1):
- MRPS10 (mitochondrial ribosomal protein S10)

Weak evidence from HITS-CLIP, PMID 23313552 (9):
ATP2A2, AVL9, CERK, INSIG1, KCNK6, KRT80, PIK3CG, RAP2B, UBL3

Weak evidence from HITS-CLIP, PMID 23824327 (27):
IGF2BP1, SPPL2A, AFAP1, CRLS1, LIPG, CLOCK, TNPO2, ATP6V1G3, LRRC15, IFT38, ZNF280B, CFAP97D1, NT5DC3, PCK1, SPATS2L, LNPK, ZNF566, ZNF652, GRK4, PTAR1, RSF1, PITPNB, IFT56, APP, SHMT1,
NCK1, NHSL1

Weak evidence from HITS-CLIP, PMID 24906430 (1):
- ZRANB1 (zinc finger RANBP2-type containing 1)

Weak evidence from HITS-CLIP, PMID 27418678 (2):
- H2BC8 (H2B clustered histone 8)
- MAPKAPK5 (MAPK activated protein kinase 5)

Weak evidence from PAR-CLIP, HITS-CLIP, PMID 21572407 (1):
SPRY1

Weak evidence from PAR-CLIP, PMID 20371350 (12):
ABT1, DDX21, DEPDC1B, ENTPD4, IGFBP5, KHSRP, RAPH1, RPLP0, RPS16, SCML2, SOX4, ZBTB46

Weak evidence from PAR-CLIP, PMID 21572407 (30):
CALM1 CCNT2 CDCA4 CYB5B DNTTIP2 DYNC1LI2 ESYT1 FHIP2A FJX1 GJD3 GPC4 HHLA1 HS3ST1 JMY KLRC3 MED10 PARP15 PHF12 PNRC2 PURB RAB33B RNPS1 SLC16A9 SLX4 SPC25
STARD3NL TTLL11 VEZF1 XKR4 ZFP36L1

Weak evidence from PAR-CLIP, PMID 22012620 (18):
ZNF81, WNK1, TMLHE, SMARCAD1, LEFTY1, FUNDC2, DDX6, ADSS2, FRK, PALS1, BMP2K, BMAL1, CD226, TNFRSF10D, NLN, LDHD, TBL1XR1, DGKE

Weak evidence from PAR-CLIP, PMID 22100165 (23):
ABI2, ACTR2, CRPPA, EML6, ERP44, FKBP1A, GRAMD1C, HMGN2, HMGN4, ILDR1, INTS8, LRRC58, NDRG1, PTCHD1, SNX1, ST6GAL2, STK17A, TRMT5, ZC3HAV1L, ZNF451, ZNF555, ZNF558, ZNF774

Weak evidence from PAR-CLIP, PMID 22291592 (6):
- ABCB7 (ATP binding cassette subfamily B member 7)
- ACVR2B (activin A receptor type 2B)
- DIRAS2 (DIRAS family GTPase 2)
- PRLR (prolactin receptor)
- TMEM245 (transmembrane protein 245)
- ZBTB20 (zinc finger and BTB domain containing 20)

Weak evidence from PAR-CLIP, PMID 23446348 (12):
- LMLN (leishmanolysin like peptidase)
- ARPP19 (cAMP regulated phosphoprotein 19)
- SBNO1 (strawberry notch homolog 1)
- PAFAH1B1 (platelet activating factor acetylhydrolase 1b regulatory subunit 1)
- SLC16A1 (solute carrier family 16 member 1)
- ABHD13 (abhydrolase domain containing 13)
- TRIM13 (tripartite motif containing 13)
- SCIN (scinderin)
- KLHL42 (kelch like family member 42)
- MRGBP (MRG domain binding protein)
- LARP1 (La ribonucleoprotein 1, translational regulator)
- ID4 (inhibitor of DNA binding 4)

Weak evidence from PAR-CLIP, PMID 23592263 (5):
- TERF2IP (TERF2 interacting protein)
- KANSL1 (KAT8 regulatory NSL complex subunit 1)
- POFUT1 (protein O-fucosyltransferase 1)
- SKIL (SKI like proto-oncogene)
- FEM1C (fem-1 homolog C)

Weak evidence from PAR-CLIP, PMID 24398324 (2):
MID1IP1 DDX3X

Weak evidence from PAR-CLIP, PMID 26701625 (7):
- DDR2 (discoidin domain receptor tyrosine kinase 2)
- DNAJB14 (DnaJ heat shock protein family (Hsp40) member B14)
- GOT1 (glutamic-oxaloacetic transaminase 1)
- HMGA2 (high mobility group AT-hook 2)
- HMGB1 (high mobility group box 1)
- STK4 (serine/threonine kinase 4)
- TUBB2A (tubulin beta 2A class IIa)

Weak evidence from PAR-CLIP, PMID 27292025 (4):
- KCTD21 (potassium channel tetramerization domain containing 21)
- MRPS21 (mitochondrial ribosomal protein S21)
- NEK3 (NIMA related kinase 3)
- TPRG1L (tumor protein p63 regulated 1 like)
